# Transferred to
EC 3.4.99.38
